An enzyme

## Reaction
  [protein]-N6-acetyl-L-lysine + NAD+ + H2O = [protein]-L-lysine + 2''-O-acetyl-ADP-D-ribose + nicotinamide (overall reaction)
  (1a) [protein]-N6-acetyl-L-lysine + NAD+ = [protein]-N6-[1,1-(5-adenosylyl-alpha-D-ribose-1,2-di-O-yl)ethyl]-L-lysine + nicotinamide
  (1b) [protein]-N6-[1,1-(5-adenosylyl-alpha-D-ribose-1,2-di-O-yl)ethyl]-L-lysine + H2O = [protein]-L-lysine + 2''-O-acetyl-ADP-D-ribose

## Reactions in KEGG
  NAD+ + Histone N6-acetyl-L-lysine + H2O <=> Nicotinamide + Histone-L-lysine + O-Acetyl-ADP-ribose + H+ (R10633)
  NAD+ + Protein N6-acetyl-L-lysine + H2O <=> Nicotinamide + Protein lysine + O-Acetyl-ADP-ribose + H+ (R10634)

## Substrates
  [protein]-N6-acetyl-L-lysine; NAD+; H2O; [protein]-N6-[1,1-(5-adenosylyl-alpha-D-ribose-1,2-di-O-yl)ethyl]-L-lysine

## Products
  [protein]-L-lysine; 2''-O-acetyl-ADP-D-ribose; nicotinamide; [protein]-N6-[1,1-(5-adenosylyl-alpha-D-ribose-1,2-di-O-yl)ethyl]-L-lysine

## Pathways
  Nicotinate and nicotinamide metabolism (map00760)
  Metabolic pathways (map01100)

The enzyme described above: protein acetyllysine N-acetyltransferase
EC 2.3.1.286
Class: Transferases > Acyltransferases > Transferring groups other than aminoacyl groups
Systematic name: [protein]-N6-acetyl-L-lysine:NAD+ N-acetyltransferase (NAD+-hydrolysing; 2''-O-acetyl-ADP-D-ribose-forming)
Also called: Sir2; protein lysine deacetylase; NAD+-dependent protein deacetylase

## Comment
  The enzyme, found in all domains of life, is involved in gene regulation by deacetylating proteins. Some of the 2''-O-acetyl-ADP-D-ribose converts non-enzymically to 3''-O-acetyl-ADP-D-ribose.

## Orthologs
  NAD-dependent protein deacetylase sirtuin 3 (SIRT3, SIR2L3, K11413): human SIRT3
  NAD-dependent protein deacetylase SIR2 (SIR2, K11121): budding yeast SIR2, HST4, HST1, HST3, HST2
  NAD-dependent protein deacetylase/lipoamidase (cobB, srtN, K12410): E. coli cobB
  NAD-dependent protein deacetylase/lipoamidase sirtuin 4 (SIRT4, SIR2L4, K11414): human SIRT4; Arabidopsis SRT2
  NAD-dependent protein deacetylase sirtuin 2 (SIRT2, SIR2L2, K11412): human SIRT2
  NAD-dependent protein deacetylase sirtuin 7 (SIRT7, SIR2L7, K11417): human SIRT7
  NAD-dependent protein deacetylase sirtuin 5 (SIRT5, SIR2L5, K11415): human SIRT5
  NAD-dependent protein deacetylase sirtuin 6 (SIRT6, SIR2L6, K11416): human SIRT6; Arabidopsis SRT1
  NAD-dependent protein deacetylase sirtuin 1 (SIRT1, SIR2L1, K11411): human SIRT1

## History
  EC 2.3.1.286 created 2019

## References
  Landry J et al. Role of NAD(+) in the deacetylase activity of the SIR2-like proteins. Biochem Biophys Res Commun 278:685-90 (2000) PMID:11095969
  Sauve AA et al. Chemistry of gene silencing: the mechanism of NAD+-dependent deacetylation reactions. Biochemistry 40:15456-63 (2001) PMID:11747420
  Min J et al. Crystal structure of a SIR2 homolog-NAD complex. Cell 105:269-79 (2001) PMID:11336676
  Jackson MD et al. Mechanism of nicotinamide inhibition and transglycosidation by Sir2 histone/protein deacetylases. J Biol Chem 278:50985-98 (2003) PMID:14522996
  Sauve AA et al. The biochemistry of sirtuins. Annu Rev Biochem 75:435-65 (2006) PMID:16756498
